Ortholog: PHO85 cyclin-5
KEGG ortholog K21197
Symbol: PCL5, pas1

Pathways
Autophagy - yeast (map04138)

Genes in model organisms
Saccharomyces cerevisiae (budding yeast): PCL5
Schizosaccharomyces pombe (fission yeast): pas1

References
Shemer R et al. Regulation of the transcription factor Gcn4 by Pho85 cyclin PCL5. Mol Cell Biol 22:5395-404 (2002) PMID:12101234
